Reaction: 4-Methylveratrole + H2O2 = Acceptor + 2 H2O
Not balanced or not checked.
Compounds:
- 4-Methylveratrole (MNXM166444; sabiorkM:21046), C9H12O2, charge 0, SMILES COC1=C(OC)C=C(C)C=C1
- H2O2 (MNXM732620; chebi:16240), H2O2, charge 0, SMILES [H]OO[H]
- Acceptor (MNXM8975; keggC:C00028)
- H2O (WATER; mnx:WATER), H2O, charge 0, SMILES [H]O[H]

The same reaction in each source database:
- SABIO-RK: H2O2 + 4-Methylveratrole = 2 H2O + Oxidized donor

Names: lignin peroxidase
EC numbers: 1.11.1.14 (lignin peroxidase)
Source identifiers: SABIO-RK 6988
MetaNetX MNXR133105
